EC 3.5.1.19: nicotinamidase (BRENDA) (part 1 of 5)
Reaction: nicotinamide + H2O = nicotinate + NH3
Class: Hydrolases > Acting on carbon-nitrogen bonds, other than peptide bonds > In linear amides
Synonyms: ASAC_0847, NA_As0847, NIC, nicotinamidase, nicotinamidase PNC-1, nicotinamidase Pnc1p, nicotinamidase/pyrazinamidase, nicotinamide amidase, nicotinamide deaminase, Nicotine deamidase, OiNIC, PNC-1, Pnc1, Pnc1p, PNC2, PncA, pyrazinamidase, PZAase, PZAse, SpNic, YNDase
BRENDA pathways: NAD metabolism; degradation of aromatic, nitrogen containing compounds
KEGG pathways: Aminobenzoate degradation; Microbial metabolism in diverse environments; Nicotinate and nicotinamide metabolism
MetaCyc pathways: NAD salvage (plants); NAD salvage pathway I (PNC VI cycle); NAD salvage pathway V (PNC V cycle); aldoxime degradation

Protein:
- Rattus norvegicus, Aspergillus niger, Oryctolagus cuniculus, Flavobacterium peregrinum, Salmonella enterica subsp. enterica serovar Typhimurium, Mus musculus, Saccharomyces cerevisiae, Escherichia coli, Mycobacterium kansasii, Mycolicibacterium smegmatis, Mycobacterium tuberculosis, Plasmodium falciparum, Mycobacterium tuberculosis variant bovis, Mycolicibacterium fortuitum, Mycolicibacterium phlei, Pseudomonas sp., Pseudomonas sp. GDI 211, Vigna radiata var. radiata, Caenorhabditis elegans, Arabidopsis thaliana, Drosophila melanogaster, Lotus japonicus, Acinetobacter baumannii, Borreliella burgdorferi, Streptococcus pneumoniae, Mycobacterium tuberculosis H37Rv, Leishmania infantum, Leishmania infantum MHOM/MA/67/ITMAP-263, Riemerella anatipestifer, Riemerella anatipestifer Yb2, no activity in Homo sapiens, Alcaligenes sp. P156 [Shibata 1986, Sarma 1964, Petrack 1965, Albizati 1972, Tanigawa 1972, Gillam 1973, Foster 1979, Wintzerith 1980, Fuller 1980, Tanigawa 1980, Yan 1987, Frothingham 1996, Sun 1999, Guo 2000, Boshoff 1998, Zrez 1990, Raynaud 1998, Kgayama 1990, Zheng 2005, Zhang 2008, van der Horst 2007, Wang 2007, Hunt 2007, Chong 2008, McClure 2008]
- further papers [Balan 2008, Yin 2008, Fyfe 2009, Vrablik 2009, French 2010a, Seiner 2010, Gazanion 2012, Gazanion 2011, Ion 2014, Wang 2016, Zapata-Perez 2016, Hu 2019]
- K12; Escherichia coli [Pardee 1971]
- gene PNC1; Saccharomyces cerevisiae [Gallo 2004]
- gene pncA, a facultative intracellular pathogen; Brucella abortus, Brucella abortus 544 / ATCC 23448 [Kim 2004]
- i.e. Micrococcus lysodeiktikus; Micrococcus luteus [Gadd 1974, Johnson 1974]
- marine metagenome; unidentified [Zapata-Perez 2016]
- mesophilic bacteria (MB) isolated from deep-sea hydrothermal vents sampled at various sites in Mid Atlantic Ridge; uncultured bacterium [Zapata-Perez 2016]
- strain CA401, strain FA18, strain FA64, strain FA86, strain FA131, strain 569B; Vibrio cholerae serotype O1 [Foster 1982]
- A0A223CGG0; Bacillus velezensis [Shang 2018]
- ASAC_0847 (D9Q1R5); Acidilobus saccharovorans, Acidilobus saccharovorans DSM 16705 [Stekhanova 2014a, Stekhanova 2014b]
- B0VA03 (gene pncA); Acinetobacter baumannii [Zhang 2012]
- H5SPS2 (nicotinamidase obtained from a metagenomic library fosmid clone (JFF054_F02) obtained from a geothermal water stream microbial mat community in a Japanese epithermal mine); uncultured Acidobacteria bacterium [Zapata-Perez 2017]
- OB0565 (Q8ESQ6) (deep-sea extremely halotolerant and alkaliphilic organism); Oceanobacillus iheyensis, Oceanobacillus iheyensis HTE831 [Sanchez-Carron 2013]
- PNC1 (P53184); Saccharomyces cerevisiae [Hu 2007, Smith 2012]
- pncA (I6XD65) (gene pncA); Mycobacterium tuberculosis, Mycobacterium tuberculosis H37Rv [Rueda 2014]
- pncA (I6XD65) (i.e. nicotinamidase/pyrazinamidase); Mycobacterium tuberculosis, Mycobacterium tuberculosis H37Rv [Pitaloka 2024]
- pncA (I6XD65) (pncA (I6XD65): cf. EC 3.5.1.B15; pncA (I6XD65): i.e. nicotinamidase/pyrazinamidase); Mycobacterium tuberculosis, Mycobacterium tuberculosis H37Rv [Junaid 2020]
- SP_1583 (A0A0H2UR34); Streptococcus pneumoniae [French 2010b, Zhang 2012]
- TTHA0328 (Q5SLG5); Thermus thermophilus [Taniguchi 2017]

Reaction and mechanism:
- nicotinamide + H2O = nicotinate + NH3 (catalytic mechanism in two stages: (i) formation of a tetrahedral thioester enzyme-substrate intermediate (with the sulfur of Cys136 nucleophilically attacks the nicotinamidase substrate's carbonyl carbon while concomitantly the Cys136-SH thiol proton is transferred onto the substrate's amide group nitrogen) and (ii) hydrolysis of the thioester bond to give the products, overview. The catalytic triad comprises Lys103, Asp9, and Cys136, substrate binding and roles of active site residues of the enzyme from Streptococcus pneumoniae. The active site Lys103 likely plays a role in stabilizing the thiolate of Cys136 during the reaction); Streptococcus pneumoniae [Ion 2014]
- nicotinamide + H2O = nicotinate + NH3 (the active site Cys159, conserved and essential, is located at the N-terminus of a6 at one side of the active site with the Zn2+ ion positioned on the other side. The metal ion is bound tightly in the AbPncA active site. The reaction proceeds in a four-stage mechanism via a tetrahedral and an acyl intermediate, overview); Acinetobacter baumannii [Fyfe 2009]

Natural substrates and products:
- changes in trigonelline content and nicotinic acid metabolism during germination, overview; Vigna radiata var. radiata [Zheng 2005]
- nicotinamidase cannot hydrolyze 1-methyl isonicotinamide; Saccharomyces cerevisiae, Plasmodium falciparum, Borreliella burgdorferi [French 2010a]
- nicotinamidase cannot hydrolyze 1-methylisonicotinamide; Streptococcus pneumoniae, Caenorhabditis elegans [French 2010a]
- 4-methoxypyridine-3-carboxamide + H2O -> ? (12% activity compared to nicotinamide); Plasmodium falciparum [French 2010a]
- 4-methoxypyridine-3-carboxamide + H2O -> ? (20% activity compared to nicotinamide); Borreliella burgdorferi [French 2010a]
- 4-methoxypyridine-3-carboxamide + H2O -> ? (5% activity compared to nicotinamide); Saccharomyces cerevisiae [French 2010a]
- 4-methoxypyridine-3-carboxamide + H2O -> ? (6.5% activity compared to nicotinamide); Streptococcus pneumoniae [French 2010a]
- 5-methoxypyridine-3-carboxamide + H2O -> ? (137% activity compared to nicotinamide); Streptococcus pneumoniae [French 2010a]
- 5-methoxypyridine-3-carboxamide + H2O -> ? (206% activity compared to nicotinamide); Saccharomyces cerevisiae [French 2010a]
- 5-methoxypyridine-3-carboxamide + H2O -> ? (221% activity compared to nicotinamide); Borreliella burgdorferi [French 2010a]
- 5-methoxypyridine-3-carboxamide + H2O -> ? (646% activity compared to nicotinamide); Plasmodium falciparum [French 2010a]
- 5-methylpyridine-3-carboxamide + H2O -> ? (163% activity compared to nicotinamide); Streptococcus pneumoniae [French 2010a]
- 5-methylpyridine-3-carboxamide + H2O -> ? (330% activity compared to nicotinamide); Plasmodium falciparum [French 2010a]
- 5-methylpyridine-3-carboxamide + H2O -> ? (51% activity compared to nicotinamide); Borreliella burgdorferi [French 2010a]
- 5-methylpyridine-3-carboxamide + H2O -> ? (80% activity compared to nicotinamide); Saccharomyces cerevisiae [French 2010a]
- 6-aminopyridine-3-carboxamide + H2O -> ? (20% activity compared to nicotinamide); Saccharomyces cerevisiae [French 2010a]
- 6-aminopyridine-3-carboxamide + H2O -> ? (36% activity compared to nicotinamide); Streptococcus pneumoniae [French 2010a]
- 6-aminopyridine-3-carboxamide + H2O -> ? (45% activity compared to nicotinamide); Plasmodium falciparum [French 2010a]
- 6-chloropyridine-3-carboxamide + H2O -> ? (1.8% activity compared to nicotinamide); Streptococcus pneumoniae [French 2010a]
- 6-chloropyridine-3-carboxamide + H2O -> ? (17% activity compared to nicotinamide); Saccharomyces cerevisiae [French 2010a]
- 6-methylpyridine-3-carboxamide + H2O -> ? (11% activity compared to nicotinamide); Streptococcus pneumoniae [French 2010a]
- 6-methylpyridine-3-carboxamide + H2O -> ? (40% activity compared to nicotinamide); Plasmodium falciparum [French 2010a]
- 6-methylpyridine-3-carboxamide + H2O -> ? (45% activity compared to nicotinamide); Borreliella burgdorferi [French 2010a]
- ethyl pyridine-3-carboxylate + H2O -> ? (0.86% activity compared to nicotinamide); Streptococcus pneumoniae [French 2010a]
- ethyl pyridine-3-carboxylate + H2O -> ? (2.3% activity compared to nicotinamide); Plasmodium falciparum [French 2010a]
- ethyl pyridine-3-carboxylate + H2O -> ? (4.4% activity compared to nicotinamide); Saccharomyces cerevisiae [French 2010a]
- methyl pyridine-3-carboxylate + H2O -> ? (15% activity compared to nicotinamide); Saccharomyces cerevisiae [French 2010a]
- methyl pyridine-3-carboxylate + H2O -> ? (3.5% activity compared to nicotinamide); Streptococcus pneumoniae [French 2010a]
- methyl pyridine-3-carboxylate + H2O -> ? (6500% activity compared to nicotinamide); Plasmodium falciparum [French 2010a]
- nicotinamide + H2O -> NH3 + nicotinic acid; Saccharomyces cerevisiae, Mycobacterium tuberculosis [Hu 2007, Zhang 2008]
- nicotinamide + H2O -> nicotinate + NH3; Pseudomonas sp., Pseudomonas sp. GDI 211, Acinetobacter baumannii, Caenorhabditis elegans, Streptococcus pneumoniae, Mycobacterium tuberculosis, Mycobacterium tuberculosis H37Rv, Leishmania infantum, Leishmania infantum MHOM/MA/67/ITMAP-263, Oceanobacillus iheyensis, Oceanobacillus iheyensis HTE831 [Kgayama 1990, Fyfe 2009, Vrablik 2009, French 2010b, Seiner 2010, Gazanion 2012, Gazanion 2011, Ion 2014, Zhang 2012, Sanchez-Carron 2013, Rueda 2014]
- nicotinamide + H2O -> nicotinate + NH3 (100% activity); Saccharomyces cerevisiae, Streptococcus pneumoniae, Caenorhabditis elegans, Plasmodium falciparum, Borreliella burgdorferi [French 2010a]
- nicotinamide + H2O -> nicotinate + NH3 (best substrate); Saccharomyces cerevisiae [Smith 2012]
- nicotinamide + H2O -> nicotinate + NH3 (contributes to the intracellular replication and infectivity of Brucella abortus in mice); Brucella abortus, Brucella abortus 544 / ATCC 23448 [Kim 2004]
- nicotinamide + H2O -> nicotinate + NH3 (enzyme is induced at high nicotinamide concentrations); Mus musculus [Wintzerith 1980]
- nicotinamide + H2O -> nicotinate + NH3 (enzyme is involved in NAD+ biosynthesis); Plasmodium falciparum [Zrez 1990]
- nicotinamide + H2O -> nicotinate + NH3 (enzyme is involved in the pyridine nucleotide cycle); Vibrio cholerae serotype O1 [Foster 1982]
- nicotinamide + H2O -> nicotinate + NH3 (key enzyme of the NAD+ salvage pathway); Thermus thermophilus [Taniguchi 2017]
- nicotinamide + H2O -> nicotinate + NH3 (nicotinamidase is a key enzyme in the NAD+ salvage pathway); Riemerella anatipestifer, Riemerella anatipestifer Yb2 [Wang 2016]
- nicotinamide + H2O -> nicotinate + NH3 (nicotinamide is a by-product of the Sir2 deacetylase reaction and is a natural Sir2 inhibitor, Pnc1, therefore, positively regulates Sir2-mediated silencing and longevity by preventing the accumulation of intracellular nicotinamide during times of stress, PNC1 specifically prevents nicotinamide-induced inhibition of telomeric and rDNA silencing in vivo, overview, the enzyme is involved in the NAD+ biosynthesis and salvage, pathway overview); Saccharomyces cerevisiae [Gallo 2004]
- nicotinamide + H2O -> nicotinate + NH3 (the enzyme is an essential component of the NAD+ salvage pathway); unidentified [Zapata-Perez 2016]
- nicotinamide + H2O -> nicotinate + NH3 (the enzyme is involved in degradation of nicotinamide); Alcaligenes sp. P156 [Hu 2019]
- nicotinamide + H2O -> nicotinate + NH3 (the enzyme is involved in the trigonelline biosynthesis); Vigna radiata var. radiata [Zheng 2005]
- nicotinamide + H2O -> nicotinate + NH3 (the enzyme of the pyridine nucleotide cycle is not controlled by end-product repression); Salmonella enterica subsp. enterica serovar Typhimurium [Foster 1979]
- nicotinamide + H2O -> nicotinic acid + NH3; Caenorhabditis elegans [van der Horst 2007]
- nicotinamide + H2O -> nicotinic acid + NH3 (as nicotinamide is an inhibitor of Arabidopsis seed germination, enzyme activity is important for germination); Arabidopsis thaliana [Hunt 2007]
- nicotinamide + H2O -> nicotinic acid + NH3 (enzyme involved in the NAD salvage pathway); Arabidopsis thaliana [Wang 2007]
- nicotinamide + H2O <=> nicotinic acid + NH3; uncultured bacterium [Zapata-Perez 2016]
- phenyl pyridine-3-carboxylate + H2O -> ? (13% activity compared to nicotinamide); Plasmodium falciparum [French 2010a]
- phenyl pyridine-3-carboxylate + H2O -> ? (3.1% activity compared to nicotinamide); Saccharomyces cerevisiae, Streptococcus pneumoniae [French 2010a]
- pyrazinamide + H2O -> NH3 + pyrazinoic acid; Saccharomyces cerevisiae, Mycobacterium tuberculosis [Hu 2007, Zhang 2008]
- pyrazinamide + H2O -> pyrazine-2-carboxylic acid + NH3; Saccharomyces cerevisiae, Streptococcus pneumoniae, Caenorhabditis elegans, Plasmodium falciparum, Borreliella burgdorferi, Mycobacterium tuberculosis, Mycobacterium tuberculosis H37Rv, Leishmania infantum, Leishmania infantum MHOM/MA/67/ITMAP-263 [French 2010a, Seiner 2010, Gazanion 2011]
- pyrazinamide + H2O -> pyrazinoic acid + NH3; Streptococcus pneumoniae, Acinetobacter baumannii, Oceanobacillus iheyensis, Oceanobacillus iheyensis HTE831, Mycobacterium tuberculosis, Mycobacterium tuberculosis H37Rv [Zhang 2012, Sanchez-Carron 2013, Rueda 2014]
- pyrazinamide + H2O -> pyrazinoic acid + NH3 (a nicotinamide prodrug. In Mycobacterium tuberculosis the enzyme converts the nicotinamide analogue prodrug pyrazinamide into the bacteriostatic pyrazinoic acid, hence the alternative name, pyrazinamidase, PncA; product: a bacteriostatic drug); Acinetobacter baumannii [Fyfe 2009]
- pyrazinamide + H2O -> pyrazinoic acid + NH3 (pyrazinamide is an essential first-line drug used in Mycobacterium tuberculosis treatment); Mycobacterium tuberculosis, Mycobacterium tuberculosis H37Rv [Junaid 2020]
- pyridine-3-carbothioamide + H2O -> ? (44% activity compared to nicotinamide); Saccharomyces cerevisiae [French 2010a]

Substrates and products:
- no activity with N-carbamoylsarcosine, hydantoic acid, acrylamide, D- and L-asparagine, D- and L-glutamine; Acidilobus saccharovorans, Acidilobus saccharovorans DSM 16705 [Stekhanova 2014b]
- no activity with nicotinamide mononucleotide and NAD+; Saccharomyces cerevisiae [Smith 2012]
- 1-methylnicotinamide + H2O -> 1-methylnicotinate + NH3; Saccharomyces cerevisiae [Smith 2012]
- 5-methyl nicotinamide + H2O -> 5-methyl nicotinate + NH3; Oceanobacillus iheyensis, Oceanobacillus iheyensis HTE831 [Sanchez-Carron 2013]
- 5-methylnicotinamide + H2O -> 5-methylnicotinate + NH3; Micrococcus luteus, Saccharomyces cerevisiae, unidentified, uncultured Acidobacteria bacterium [Gadd 1974, Smith 2012, Zapata-Perez 2016, Zapata-Perez 2017]
- 5-methylnicotinamide + H2O <=> 5-methylnicotinic acid + NH3; uncultured bacterium [Zapata-Perez 2016]
- benzamide + H2O -> benzoate + NH3; Saccharomyces cerevisiae [Smith 2012]
- ethyl nicotinate + H2O -> nicotinate + ethanol; Oceanobacillus iheyensis [Sanchez-Carron 2013]
- ethylnicotinate + H2O -> nicotinate + ethanol; unidentified, uncultured Acidobacteria bacterium [Zapata-Perez 2016, Zapata-Perez 2017]
- ethylnicotinate + H2O <=> nicotinic acid + ethanol; uncultured bacterium [Zapata-Perez 2016]
- methyl nicotinate + H2O -> nicotinate + methanol; Oceanobacillus iheyensis [Sanchez-Carron 2013]
- methylnicotinate + H2O -> nicotinate + methanol; unidentified, uncultured Acidobacteria bacterium [Zapata-Perez 2016, Zapata-Perez 2017]
- nicotinamide + H2O -> nicotinate + NH3; Rattus norvegicus, Vibrio cholerae serotype O1, Aspergillus niger, Oryctolagus cuniculus, Escherichia coli, Flavobacterium peregrinum, Micrococcus luteus, Salmonella enterica subsp. enterica serovar Typhimurium, Mus musculus, Saccharomyces cerevisiae, Mycobacterium kansasii, Mycolicibacterium smegmatis, Mycobacterium tuberculosis, Plasmodium falciparum, Mycolicibacterium phlei, Mycobacterium tuberculosis variant bovis, Mycolicibacterium fortuitum, Brucella abortus, Brucella abortus 544 / ATCC 23448, Drosophila melanogaster, Lotus japonicus, Acidilobus saccharovorans, Acidilobus saccharovorans DSM 16705, Riemerella anatipestifer, Riemerella anatipestifer Yb2, Bacillus velezensis, unidentified, Thermus thermophilus, uncultured Acidobacteria bacterium, Alcaligenes sp. P156 [Shibata 1986, Foster 1982, Sarma 1964, Petrack 1965, Pardee 1971, Albizati 1972, Tanigawa 1972, Gillam 1973, Gadd 1974, Johnson 1974, Foster 1979, Wintzerith 1980, Fuller 1980, Tanigawa 1980, Frothingham 1996, Sun 1999, Guo 2000, Boshoff 1998, Zrez 1990, Raynaud 1998, Kim 2004, Balan 2008, Yin 2008, Stekhanova 2014b, Wang 2016]
- nicotinamide + H2O -> nicotinate + NH3; further papers [Shang 2018, Zapata-Perez 2016, Taniguchi 2017, Zapata-Perez 2017, Hu 2019]
- nicotinamide + H2O -> nicotinate + NH3 (59.5% of the activity with pyrazinamide); Pseudomonas sp., Pseudomonas sp. GDI 211 [Kgayama 1990]
- nicotinamide + H2O -> nicotinate + NH3 (Pnc1 stimulates Sir2, an NAD+-dependent histone deacetylase, and prevents the accumulation of nicotinamide); Saccharomyces cerevisiae [Gallo 2004]
- nicotinamide + H2O -> nicotinate + NH3 (active site structure, overview); Acinetobacter baumannii [Fyfe 2009]
- nicotinamide + H2O -> nicotinate + NH3 (assay with radiolabeled substrate); Vigna radiata var. radiata [Zheng 2005]
- nicotinamide + H2O -> nicotinate + NH3 (binding structure and unbinding mechanism, modeling, overview); Streptococcus pneumoniae [Zhang 2012]
- nicotinamide + H2O -> nicotinate + NH3 (binding structure involving residues A155, C159, and Ile154, and unbinding mechanism, modeling, overview); Acinetobacter baumannii [Zhang 2012]
- nicotinamide + H2O -> nicotinate + NH3 (preferred substrate); Oceanobacillus iheyensis, Oceanobacillus iheyensis HTE831 [Sanchez-Carron 2013]
- nicotinamide + H2O -> nicotinate + NH3 (the enzyme also catalyzes the hydrolysis of pyrazinamide); Acidilobus saccharovorans, Acidilobus saccharovorans DSM 16705 [Stekhanova 2014a]
- nicotinamide + H2O => nicotinate + NH3; Saccharomyces cerevisiae [Yan 1987]
- p-nitrophenol + H2O -> phenol + NH3; Oryctolagus cuniculus [Albizati 1972]
- p-nitrophenyl nicotinate + H2O -> ?; Oryctolagus cuniculus [Gillam 1973]
- pyrazinamide + H2O -> pyrazine-2-carboxylic acid + NH3; Saccharomyces cerevisiae, Acidilobus saccharovorans, Acidilobus saccharovorans DSM 16705 [Smith 2012, Stekhanova 2014b]
- pyrazinamide + H2O -> pyrazinoic acid + NH3; Escherichia coli, Mycolicibacterium smegmatis, Mycobacterium tuberculosis, Pseudomonas sp., Pseudomonas sp. GDI 211, Drosophila melanogaster, Streptococcus pneumoniae, unidentified, uncultured Acidobacteria bacterium, Mycobacterium tuberculosis H37Rv [Frothingham 1996, Guo 2000, Boshoff 1998, Kgayama 1990, Balan 2008, Ion 2014, Zapata-Perez 2016, Zapata-Perez 2017, Junaid 2020]
- pyrazinamide + H2O -> pyrazinoic acid + NH3 (residues Cys133 and Phe68 are critical for the pyraminidase activity); Oceanobacillus iheyensis, Oceanobacillus iheyensis HTE831 [Sanchez-Carron 2013]
- pyrazinamide + H2O -> pyrazinoic acid + NH3 (the natural resistance of Mycobacterium kansasii to pyrazinamide is due to a deficient pyrazinamidase activity of nicotinamidase); Mycobacterium kansasii [Sun 1999]
- thionicotinamide + H2O -> pyridine-3-carbothioic O-acid; Saccharomyces cerevisiae [Smith 2012]

Metals and ions:
- PncA is a divalent cation-dependent enzyme; Acinetobacter baumannii [Fyfe 2009]
- addition of Fe3+ or Ni2+ after metal removement results in no detectable activity; Streptococcus pneumoniae [French 2010b]
- the enzyme contains 0.235 mM of Zn2+ in 0.242 mM protein, while it only contains 0.0032 mM of Fe2+ and 0.00077 mM Mn2+; Oceanobacillus iheyensis [Sanchez-Carron 2013]
- Ca2+ (activation); Mus musculus [Wintzerith 1980]
- Co2+ (addition of Co2+ after metal removement results in 13% activity); Streptococcus pneumoniae [French 2010b]
- Co2+ (enhances activity); Pseudomonas sp. [Kgayama 1990]
- Fe2+; Mycobacterium tuberculosis [Zhang 2008, Pitaloka 2024]
- Fe2+ (Fe2+-dependent amidohydrolase); Mycobacterium tuberculosis [Junaid 2020]
- Fe2+ (activates); Acinetobacter baumannii [Fyfe 2009]
- Fe2+ (addition of Fe2+ after metal removement results in 13% activity); Streptococcus pneumoniae [French 2010b]
- Fe2+ (the conserved specific metal ion binding includes one aspartate (D67) and two histidines (H69 and H86)); uncultured bacterium [Zapata-Perez 2016]
- Fe2+ (the enzyme contains 0.47 M of Fe2+ per mol of enzyme); Mycobacterium tuberculosis [Seiner 2010]
- Fe2+ (the enzyme contains Fe2+ (0.77 mol per mol of protein). 1.6fold activation by 5 mM Fe2+); Acidilobus saccharovorans [Stekhanova 2014b]
- Fe2+ (the enzyme contains Fe2+ in the active site); Acidilobus saccharovorans [Stekhanova 2014a]
- Fe2+ (the enzyme contains a Fe2+ ion in its metal binding site, which is coordinated by an aspartate (D67) and three histidine residues (H69, H75 and H86)); uncultured Acidobacteria bacterium [Zapata-Perez 2017]
- Mg2+ (activation); Mus musculus [Wintzerith 1980]
- Mg2+ (required); Aspergillus niger, Caenorhabditis elegans [Sarma 1964, Vrablik 2009]
- Mn2+; Mycobacterium tuberculosis [Zhang 2008]
- Mn2+ (activates); Acinetobacter baumannii [Fyfe 2009]
- Mn2+ (activation); Mus musculus [Wintzerith 1980]
- Mn2+ (addition of Mn2+ after metal removement results in 27% activity); Streptococcus pneumoniae [French 2010b]
- Mn2+ (enhances activity); Pseudomonas sp. [Kgayama 1990]
- Mn2+ (the enzyme contains 0.44 M Mn2+ per mol of enzyme); Mycobacterium tuberculosis [Seiner 2010]
- Ni2+ (enhances activity); Pseudomonas sp. [Kgayama 1990]
- Zn2+; Saccharomyces cerevisiae [Hu 2007]
- Zn2+ (activates, best cation, the active site Cys159 is located at the N-terminus of a6 at one side of the active site with the Zn2+ ion positioned on the other side. The metal ion is bound tightly in the AbPncA active site); Acinetobacter baumannii [Fyfe 2009]
- Zn2+ (contains tightly bound zinc. Addition of 2 mM ZnCl2 fails to increase the activity of the wild type enzyme); Saccharomyces cerevisiae [Smith 2012]
- Zn2+ (contains zinc, highest level of activity in the presence of Zn2+); Streptococcus pneumoniae [French 2010b]
- Zn2+ (presence of Zn2+ in the active center of the enzyme in a molecular ratio of 1:1 of protein to metal ion); Oceanobacillus iheyensis [Sanchez-Carron 2013]
- Zn2+ (zinc-dependent enzyme); Streptococcus pneumoniae [Ion 2014]

References:
[Shibata 1986] Shibata, K.; Hayakawa, T.; Iwai, K. Tissue distribution of the enzymes concerned with the biosynthesis of NAD in rats (1986), Agric. Biol. Chem., 50, 3037-3041.
[Foster 1982] Foster, J.W.; Brestel, C. NAD metabolism in Vibrio cholerae (1982), J. Bacteriol., 149, 368-371.
[Sarma 1964] Sarma, D.S.; Rajalakshmi, S.; Sarma, P. Studies on the enzymes involved in nicotinamide adenine dinucleotide metabolism in Aspergillus niger (1964), Biochim. Biophys. Acta, 81, 311-322.
[Petrack 1965] Petrack, B.; Greengard, P.; Craston, N.; Sheppy, F. Nicotinamide deaminase from mammalian liver (1965), J. Biol. Chem., 240, 1725-1730.
[Pardee 1971] Pardee, B.P. Hyperproduction and purification of nicotinamide deamidase, a microconstitutive enzyme of Escherichia coli (1971), J. Biol. Chem., 246, 6792-6796.
[Albizati 1972] Albizati, L.D.; Hedrick, J.L. Active-site studies on rabbit liver nicotinamide deamidase (1972), Biochemistry, 11, 1508-1516.
[Tanigawa 1972] Tanigawa, J.; Shimiyama, M.; Dohi, K.; Ueda, I. Purification and properties of nicotinamide deamidase from Flavobacterium peregrinum (1972), J. Biol. Chem., 247, 8036-8042.
[Gillam 1973] Gillam, S.S.; Watson, J.G.; Chaykin, S. Nicotinamide deamidase from rabbit liver. 3. Inhibition and sedimentation studies (1973), Arch. Biochem. Biophys., 157, 268-284.
[Gadd 1974] Gadd, R.E.A.; Johson, W.J. Kinetic studies of nicotinamide deaminase from Micrococcus lysodeikticus (1974), Int. J. Biochem., 5, 397-407.
[Johnson 1974] Johnson, W.J.; Gadd, R.E.A. Inhibition of nicotinamide deaminase from Micrococcus lysodeikticus by analogues of nicotinamide (1974), Int. J. Biochem., 5, 633-641.
[Foster 1979] Foster, W.J.; Kinney, D.M.; Moat, A.G. Pyridine nucleotide cycle of Salmonella typhimurium: regulation of nicotinic acid phosphoribosyltransferase and nicotinamide deamidase (1979), J. Bacteriol., 138, 957-961.
[Wintzerith 1980] Wintzerith, M.; Dierich, A.; Mandel, P. Purification and characterization of a nicotinamide deamidase released into the growth medium of neuroblastoma in vitro (1980), Biochim. Biophys. Acta, 613, 191-202.
[Fuller 1980] Fuller, L. Determination of nicotinamide (1980), Methods Enzymol., 66, 3-4.
[Tanigawa 1980] Tanigawa, Y.; Shimiyama, M.; Ueda, I. Nicotinamide deamidase from Flavobacterium peregrinum (1980), Methods Enzymol., 66, 132-136.
[Yan 1987] Yan, C.; Sloan, D.L. Purification and characterization of nicotinamide deamidase from yeast (1987), J. Biol. Chem., 262, 9082-9087.
[Frothingham 1996] Frothingham, R.; Meeker-OæConnell, W.A.; Talbot, E.A.S.; George, J.W.; Kreuzer K.N. Identification, cloning, and expression of the Escherichia coli pyrazinamidase and nicotinamidase gene, pncA (1996), Antimicrob. Agents Chemother., 40, 1426-1431.
[Sun 1999] Sun, Z.; Zhang, Y. Reduced pyrazinamidase activity and the natural resistance of Mycobacterium kansasii to the antituberculois drug pyrazinamide (1999), Antimicrob. Agents Chemother., 43, 537-542.
[Guo 2000] Guo, M.; Sun, Z.; Zhang, Y. Mycobacterium smegmatis has two pyrazinamidase enzymes PncA and PzaA (2000), J. Bacteriol., 182, 3881-3884.
[Boshoff 1998] Boshoff, H.I.; Mizrahi, V. Purification, gene cloning, targeted knockout, overexpression, and biochemical characterization of the major pyrazinamidase from Mycobacterium smegmatis (1998), J. Bacteriol., 180, 5809-5814.
[Zrez 1990] Zrez, C.R.; Roth, E.F.; Schulman, S.; Tanaka, K.R. Increased nicotinamideadenine dinucleotide content and synthesis in Plasmodium falciparum - infected human erythrocytes (1990), Blood, 75, 1705-1710.
[Raynaud 1998] Raynaud, C.; Etienne, G.; Peyron, P.; Laneelle, M.A.; Daffe, M. Extracellular enzyme activities potentially involved in the pathogenicity of Mycobacterium tuberculosis (1998), Microbiology, 144, 577-587.
[Kgayama 1990] Kgayama, T.; Ohe, T. Purification and properties of an aromatic amidase from Pseudomonas sp. GDI 211 (1990), Agric. Biol. Chem., 54, 2565-2571.
[Zheng 2005] Zheng, X.Q.; Hayashibe, E.; Ashihara, H. Changes in trigonelline (N-methylnicotinic acid) content and nicotinic acid metabolism during germination of mungbean (Phaseolus aureus) seeds (2005), J. Exp. Bot., 56, 1615-1623.
[Kim 2004] Kim, S.; Kurokawa, D.; Watanabe, K.; Makino, S.i.; Shirahata, T.; Watarai, M. Brucella abortus nicotinamidase (PncA) contributes to its intracellular replication and infectivity in mice (2004), FEMS Microbiol. Lett., 234, 289-295.
[Gallo 2004] Gallo, C.M.; Smith, D.L.; Smith, J.S. Nicotinamide clearance by Pnc1 directly regulates Sir2-mediated silencing and longevity (2004), Mol. Cell. Biol., 24, 1301-1312.
[Hu 2007] Hu, G.; Taylor, A.B.; McAlister-Henn, L.; Hart, P.J. Crystal structure of the yeast nicotinamidase Pnc1p (2007), Arch. Biochem. Biophys., 461, 66-75.
[Zhang 2008] Zhang, H.; Deng, J.Y.; Bi, L.J.; Zhou, Y.F.; Zhang, Z.P.; Zhang, C.G.; Zhang, Y.; Zhang, X.E. Characterization of Mycobacterium tuberculosis nicotinamidase/pyrazinamidase (2008), FEBS J., 275, 753-762.
[van der Horst 2007] van der Horst, A.; Schavemaker, J.M.; Pellis-van Berkel, W.; Burgering, B.M. The Caenorhabditis elegans nicotinamidase PNC-1 enhances survival (2007), Mech. Ageing Dev., 128, 346-349.
[Wang 2007] Wang, G.; Pichersky, E. Nicotinamidase participates in the salvage pathway of NAD biosynthesis in Arabidopsis (2007), Plant J., 49, 1020-1029.
[Hunt 2007] Hunt, L.; Holdsworth, M.J.; Gray, J.E. Nicotinamidase activity is important for germination (2007), Plant J., 51, 341-351.
[Chong 2008] Chong, Z.Z.; Maiese, K. Enhanced tolerance against early and late apoptotic oxidative stress in mammalian neurons through nicotinamidase and sirtuin mediated pathways (2008), Curr. Neurovasc. Res., 5, 159-170.
[McClure 2008] McClure, J.M.; Gallo, C.M.; Smith, D.L.; Matecic, M.; Hontz, R.D.; Buck, S.W.; Racette, F.G.; Smith, J.S. Pnc1p-mediated nicotinamide clearance modifies the epigenetic properties of rDNA silencing in Saccharomyces cerevisiae (2008), Genetics, 180, 797-810.
[Balan 2008] Balan, V.; Miller, G.S.; Kaplun, L.; Balan, K.; Chong, Z.Z.; Li, F.; Kaplun, A.; VanBerkum, M.F.; Arking, R.; Freeman, D.C.; Maiese, K.; Tzivion, G. Life span extension and neuronal cell protection by Drosophila nicotinamidase (2008), J. Biol. Chem., 283, 27810-27819.
[Yin 2008] Yin, Y.; Matsui, A.; Sakuta, M.; Ashihara, H. Changes in pyridine metabolism profile during growth of trigonelline-forming Lotus japonicus cell cultures (2008), Phytochemistry, 69, 2891-2898.
[Fyfe 2009] Fyfe, P.; Rao, V.; Zemla, A.; Cameron, S.; Hunter, W. Specificity and mechanism of Acinetobacter baumanii nicotinamidase: Implications for activation of the front-line tuberculosis drug pyrazinamide (2009), Angew. Chem. Int. Ed. Engl., 48, 9176-9179.
[Vrablik 2009] Vrablik, T.L.; Huang, L.; Lange, S.E.; Hanna-Rose, W. Nicotinamidase modulation of NAD+ biosynthesis and nicotinamide levels separately affect reproductive development and cell survival in C. elegans (2009), Development, 136, 3637-3646.
[French 2010a] French, J.B.; Cen, Y.; Vrablik, T.L.; Xu, P.; Allen, E.; Hanna-Rose, W.; Sauve, A.A. Characterization of nicotinamidases: steady state kinetic parameters, classwide inhibition by nicotinaldehydes, and catalytic mechanism (2010), Biochemistry, 49, 10421-10439.
[French 2010b] French, J.B.; Cen, Y.; Sauve, A.A.; Ealick, S.E. High-resolution crystal structures of Streptococcus pneumoniae nicotinamidase with trapped intermediates provide insights into the catalytic mechanism and inhibition by aldehydes (2010), Biochemistry, 49, 8803-8812.
[Seiner 2010] Seiner, D.R.; Hegde, S.S.; Blanchard, J.S. Kinetics and inhibition of nicotinamidase from Mycobacterium tuberculosis (2010), Biochemistry, 49, 9613-9619.
[Smith 2012] Smith, B.C.; Anderson, M.A.; Hoadley, K.A.; Keck, J.L.; Cleland, W.W.; Denu, J.M. Structural and kinetic isotope effect studies of nicotinamidase (Pnc1) from Saccharomyces cerevisiae (2012), Biochemistry, 51, 243-256.
[Gazanion 2012] Gazanion, E.; Seblova, V.; Votypka, J.; Vergnes, B.; Garcia, D.; Volf, P.; Sereno, D. Leishmania infantum nicotinamidase is required for late-stage development in its natural sand fly vector, Phlebotomus perniciosus (2012), Int. J. Parasitol., 42, 323-327.
[Gazanion 2011] Gazanion, E.; Garcia, D.; Silvestre, R.; Gerard, C.; Guichou, J.F.; Labesse, G.; Seveno, M.; Cordeiro-Da-Silva, A.; Ouaissi, A.; Sereno, D.; Vergnes, B. The Leishmania nicotinamidase is essential for NAD+ production and parasite proliferation (2011), Mol. Microbiol., 82, 21-38.
[Stekhanova 2014a] Stekhanova, T.N.; Bezsudnova, E.Y.; Mardanov, A.V.; Osipov, E.M.; Ravin, N.V.; Skryabin, K.G.; Popov, V.O. Nicotinamidase from the thermophilic archaeon Acidilobus saccharovorans: structural and functional characteristics (2014), Biochemistry, 79, 54-61.
[Stekhanova 2014b] Stekhanova, T.N.; Bezsudnova, E.Y.; Mardanov, A.V.; Osipov, E.M.; Ravin, N.V.; Skryabin, K.G.; Popov, V.O. Nicotinamidase from the thermophilic archaeon Acidilobus saccharovorans: structural and functional characteristics (2014), Biochemistry (Moscow), 79, 54-61.
[Ion 2014] Ion, B.F.; Kazim, E.; Gauld, J.W. A multi-scale computational study on the mechanism of Streptococcus pneumoniae nicotinamidase (SpNic) (2014), Molecules, 19, 15735-15753.
[Zhang 2012] Zhang, J.L.; Zheng, Q.C.; Li, Z.Q.; Zhang, H.X. Molecular dynamics simulations suggest ligands binding to nicotinamidase/pyrazinamidase (2012), PLoS ONE, 7, e39546.
[Sanchez-Carron 2013] Sanchez-Carron, G.; Garcia-Garcia, M.I.; Zapata-Perez, R.; Takami, H.; Garcia-Carmona, F.; Sanchez-Ferrer, A. Biochemical and mutational analysis of a novel nicotinamidase from Oceanobacillus iheyensis HTE831 (2013), PLoS ONE, 8, e56727.
[Rueda 2014] Rueda, D.; Sheen, P.; Gilman, R.H.; Bueno, C.; Santos, M.; Pando-Robles, V.; Batista, C.V.; Zimic, M. Nicotinamidase/pyrazinamidase of Mycobacterium tuberculosis forms homo-dimers stabilized by disulfide bonds (2014), Tuberculosis, 94, 644-648.
[Wang 2016] Wang, X.; Liu, B.; Dou, Y.; Fan, H.; Wang, S.; Li, T.; Ding, C.; Yu, S. The Riemerella anatipestifer AS87_01735 gene encodes nicotinamidase PncA, an important virulence factor (2016), Appl. Environ. Microbiol., 82, 5815-5823 .
[Shang 2018] Shang, F.; Chen, J.; Wang, L.; Jin, L.; Zou, L.; Bu, T.; Dong, Y.; Ha, N.C.; Nam, K.H.; Quan, C.; Xu, Y. Crystal structure of the nicotinamidase/pyrazinamidase PncA from Bacillus subtilis (2018), Biochem. Biophys. Res. Commun., 503, 2906-2911 .
[Zapata-Perez 2016] Zapata-Perez, R.; Garcia-Saura, A.G.; Jebbar, M.; Golyshin, P.N.; Sanchez-Ferrer, A. Combined whole-cell high-throughput functional screening for identification of new nicotinamidases/pyrazinamidases in metagenomic/polygenomic libraries (2016), Front. Microbiol., 7, 1915 .
[Taniguchi 2017] Taniguchi, H.; Sungwallek, S.; Chotchuang, P.; Okano, K.; Honda, K. A key enzyme of the NAD+ salvage pathway in Thermus thermophilus characterization of nicotinamidase and the impact of its gene deletion at high temperatures (2017), J. Bacteriol., 199, e00359-17 .
[Zapata-Perez 2017] Zapata-Perez, R.; Martinez-Monino, A.B.; Garcia-Saura, A.G.; Cabanes, J.; Takami, H.; Sanchez-Ferrer, A. Biochemical characterization of a new nicotinamidase from an unclassified bacterium thriving in a geothermal water stream microbial mat community (2017), PLoS ONE, 12, e0181561 .
[Hu 2019] Hu, C.; Zhao, S.; Li, K.; Yu, H. Microbial degradation of nicotinamide by a strain Alcaligenes sp. P156 (2019), Sci. Rep., 9, 3647 .
[Junaid 2020] Junaid, M.; Li, C.-D.; Li, J.; Khan, A.; Shujait Ali, S.; Jamal, S.B.; Saud, S.; Ali, A.; Wei, D. Structural insights of catalytic mechanism in mutant pyrazinamidase of Mycobacterium tuberculosis (2020), J. Biomol. Struct. Dyn., 39, 3172-3185.
[Pitaloka 2024] Pitaloka, D.A.E.; Arfan, A.; Ramadhan, D.S.F.; Chaidir, L. Insights from the molecular mechanism of pyrazinamide to mutated pyrazinamidase linked to the pncA gene in clinical isolates of Mycobacterium tuberculosis (2024), J. Biomol. Struct. Dyn., 42, 759-765.